zolmitriptan
Homo sapiens, Comparative Toxicogenomics Database, MeSH C089750

Zolmitriptan results in decreased activity of protein:
- CYP1A2 (PMID 18816299)
